L-threonine biosynthesis in Campylobacter jejuni subsp. doylei (strain ATCC BAA-1458 / RM4099 / 269.97)

Class: Amino-acid biosynthesis

Sub-pathway: L-threonine from L-aspartate
Step 4 of 5: Homoserine kinase, gene thrB (JJD26997_0147), UniProt A7H1L3, EC 2.7.1.39
  L-homoserine + ATP = O-phospho-L-homoserine + ADP + H(+) [RHEA:13985]
  Location: Cytoplasm
  Evidence for the pathway: by sequence model
